Organism: Paramagnetospirillum magneticum (strain ATCC 700264 / AMB-1) (Magnetospirillum magneticum)

Sub-pathway: L-arginine from L-ornithine and carbamoyl phosphate
Step 2 of 3: Argininosuccinate synthase, gene argG (amb1125), UniProt Q2W896, EC 6.3.4.5
  L-citrulline + L-aspartate + ATP = 2-(N(omega)-L-arginino)succinate + AMP + diphosphate + H(+) [RHEA:10932]
  Location: Cytoplasm
  Evidence for the pathway: by sequence model
Step 3 of 3: Argininosuccinate lyase, gene argH (amb4489), UniProt Q2VYN2, EC 4.3.2.1
  2-(N(omega)-L-arginino)succinate = fumarate + L-arginine [RHEA:24020]
  Location: Cytoplasm
  Evidence for the pathway: by sequence model

Pathway: L-arginine biosynthesis (amino-acid biosynthesis) in Paramagnetospirillum magneticum (strain ATCC 700264 / AMB-1) (Magnetospirillum magneticum).
